Organism: Homo sapiens
Source: CollecTRI2
Regulator class: other regulator or complex
Content: signed links from curated resources and from text mining of abstracts (ExTRI2); counts in brackets are statements of an increase or a decrease

Activated targets (2):
- BCL6 (BCL6 transcription repressor): SIGNOR (2 up, 0 down); PMID 22486304
- PAX5 (paired box 5): SIGNOR (2 up, 0 down); PMID 22486304

Regulator: IL21 (interleukin 21)
